probable cation-transporting P-type ATPase (PA1429)

Organism: Pseudomonas aeruginosa PAO1
Location: Cytoplasmic Membrane
General function: cation transport
Specific function: nucleotide binding, metal ion binding, cation-transporting ATPase activity